Organism: Prochlorococcus marinus (strain MIT 9215)

Member: S-adenosylmethionine:tRNA ribosyltransferase-isomerase, gene queA (P9215_04821), UniProt A8G3B7, EC 2.4.99.17
  7-aminomethyl-7-carbaguanosine(34) in tRNA + S-adenosyl-L-methionine = epoxyqueuosine(34) in tRNA + adenine + L-methionine + 2 H(+) [RHEA:32155]
  Location: Cytoplasm
  Function: Transfers and isomerizes the ribose moiety from AdoMet to the 7-aminomethyl group of 7-deazaguanine (preQ1-tRNA) to give epoxyqueuosine (oQ-tRNA).
  Evidence for the pathway: by sequence model
Member: NADPH-dependent 7-cyano-7-deazaguanine reductase, gene queF (P9215_17291), UniProt A8G6W1, EC 1.7.1.13
  7-aminomethyl-7-carbaguanine + 2 NADP(+) = 7-cyano-7-carbaguanine + 2 NADPH + 3 H(+) [RHEA:13409]
  Location: Cytoplasm
  Evidence for the pathway: by sequence model
Member: Queuine tRNA-ribosyltransferase, gene tgt (P9215_02951), UniProt A8G2T1, EC 2.4.2.29
  7-aminomethyl-7-carbaguanine + guanosine(34) in tRNA = 7-aminomethyl-7-carbaguanosine(34) in tRNA + guanine [RHEA:24104]
  Cofactors: Zn(2+)
  Evidence for the pathway: by sequence model

Pathway: tRNA-queuosine biosynthesis (trna modification) in Prochlorococcus marinus (strain MIT 9215).
